mono-(2-ethylhexyl)phthalate (part 1 of 5)
Homo sapiens, Comparative Toxicogenomics Database, MeSH C016599

Mono-(2-ethylhexyl)phthalate results in decreased expression of mRNA:
- ACADM, ACOT7, ADD3, ADIPOR2, ADPRS, AGA, APLP1, MT-ATP6, ATP6V1E1, ATXN3, AUP1, BARD1, BRAT1, BTG1, C22orf39, CCDC126, CD200, CDC73, CEBPG, CENPE, CHTOP, CMAS, COL5A1, COMMD7, COPS4, CRBN, CREB3L2, CREBBP, CSRP2, CYB5A, DDHD1, DTWD1, EDIL3-DT, EPHB2, EPS8, ERP29, EXOSC8, FAH, FAM120AOS, FAM216A, FDX1, FKBP15, FTL, GET1, GFOD2, GOLM1, GOLPH3, HAT1, HDAC3, HDDC2, HDGF, HSPA13, IGF2BP2, IKBIP, IL1R1, INPP5F, KDM5C, KDM6B, KPNA3, LAGE3, LEPROTL1, MAGOHB, MALAT1, MAP4K5, MED19, MED4, MIB1, PALS1, MRPL32, MRPL47, MSRA, MT-RNR2, MZT1, NASP, NDUFAF1, NKX3-1, NSL1, OSMR, PAFAH1B1, PDP1, PFKL, PGLS, PHGDH, PHTF2, PLA2G12A, POLDIP2, POLR1C, PPIL4, PPP1R2, PPP2R2D, PRKAG2, PRP4K, PSMA7, PSMD13, PSMD6, QARS1, RAB11B, RAB33B, RAB4A, RAB8B, RAD54L2, RFWD3, RUFY1, SAT2, SCFD1, SDCBP, SEPTIN9, SLFN5, SMARCAD1, SMC6, SNRPB2, SNW1, SPC25, SRSF4, SSRP1, SYT14, TFG, TGFB1I1, TMPO, TOMM34, TRAPPC4, TRIM22, TRMT6, TTC17, TUBB2A, UAP1, UBIAD1, VEZF1, VPS36, VPS4A, WAC-AS1, WASF3, YDJC, ZBTB1, ZMYM1, NOAZFP (PMID 38685446)
- ADAMTS14, ADAMTS15, ALPP, ANG, ANKRD37, ANXA9, ARHGAP28, ATOH8, B3GALT2, BMF, BMP5, CA11, CASKIN1, CCN5, CCNA1, CD248, CD38, CLUL1, COL3A1, COLEC12, CPA4, CRABP2, CRISPLD2, CSDC2, DHRS3, DIO2, DM1-AS, EPPK1, ERBB3, FGF18, FREM2, GARIN5A, GPRC5A, HGFAC, HHIPL2, HOXA13, HOXA2, HOXA5, HOXA-AS3, HOXC5, HRCT1, IFIT1, IGFBP3, KATNAL2, KCNB1, KCND3, KISS1R, LBH, LINC01638, LINC02593, MAP2K6, MDGA1, MEST, MGARP, MID1, MMP23B, NPPB, OAZ3, OLR1, PADI2, PCOLCE-AS1, PHYHIP, PLA2R1, PLAC8, PLEKHA7, POSTN, PPP2R2B, PSG1, PTGES, PTPRQ, SIRPB1, SKIDA1, SLC1A3, SLC2A12, SMAD6, SOAT2, SOWAHD, SRPK3, TGFB2, TGIF2-RAB5IF, TINAGL1, TLX1, TMEM130, TNFRSF8, ZMYND10 (PMID 36695872)
- ABCA9, ADARB1, ANKH, ANKRD1, BICC1, C1orf198, CALD1, CCN2, CD9, CDH11, CEMIP, COL8A1, COLGALT2, CTHRC1, DNM1, FGF7, FZD6, GCNT1, GLT8D2, HIP1, HMCN1, IFITM1, IGFBP7, IL6, IRAG1, ITGA10, KCNK2, KCNT2, LTBP2, MAMDC2, MASP1, MBOAT2, MXRA5, MYADM, MYH10, MYOM1, NPR3, OLFML1, OSR2, PDGFD, PDGFRL, PLA2G2A, PLAT, PLAU, PLK2, PLXDC2, PPFIBP2, PRELP, PRSS23, PTGFR, PTX3, SCG5, SCUBE3, SERPINB7, SGK1, SLC40A1, SLFN12, SOCS5, STEAP4, SULF1, TIMP3, TLR4, TMEFF2, TNFSF10, TPM1, VCL, WEE1, ZFHX4 (PMID 22017230)
- AAMDC, APOL1, ASGR1, ASTN1, BST2, CACNA1A, CASP10, CHCHD6, CHST9, CRHBP, EPO, ERICH5, FILIP1, GAB1, GJA4, GNG7, GPAT2, GRIA3, HDAC9, IKZF1, IL4I1, KCNAB3, KCNN2, KLHDC8A, KLHL3, LHPP, MATN2, MYCN, MYO6, NTMT1, PCNX3, PLCXD2, PTP4A3, RGS4, SLC25A41, SLC5A10, SLC6A3, SOX6, SPACA5, SPRY4, STMN4, SYT7, TRIT1, VSX2, ZBTB7B, ZMYND15, ZNF81 (PMID 36314267)
- ACACA, ACLY, PPARG, S100B, SLC2A1, SLC2A4 (PMID 22205965)
- GJA1, ID1, IL17RD, LFNG (PMID 22321834)
- FSHR, LHCGR, STAR (PMID 22401849)
- DHCR24, SCARA3 (PMID 23360888)
- FGF8, MESP2 (PMID 31711903)
- MIR27B, MIR372 (PMID 30858031)
- AMH (PMID 19165384)
- BCL2 (PMID 12927354)
- CCND1 (PMID 31771930)
- CYP19A1 (PMID 19501113)
- NR4A1 (PMID 23118965)
- PTGS2 (PMID 29089286)

Mono-(2-ethylhexyl)phthalate results in increased expression of mRNA:
- ABCA1, ABHD5, ABHD6, ACACB, ACSF2, ACSL3, ACSL5, ADAMTS15, ADAMTS9, ADIPOQ, AIFM2, AKR1C2, AKR1C3, ALDH1A3, AMPH, ANGPTL4, APOL6, AQP7, ARHGAP42, ARHGEF6, ASPA, ASS1, AVPR1A, BMPER, CA12, CACYBP, CAD, CAT, CCDC69, CD36, CEBPA, CHL1, CHST11, CHST3, CIDEC, CKS1B, CLMN, CLUH, CMTM7, COL4A6, CRYBG1, CSAD, CYP1B1, DTX4, DUSP6, ECH1, EDNRB, ELOVL5, EMP2, ERAP1, FABP3, FABP4, FABP5, FADS1, FADS3, FASN, FKBP4, G0S2, GABRE, GAPDH, GHR, GNG2, GPD1, GRB14, HADHA, HADHB, HAS2, HCAR1, HILPDA, HSD11B1, HSD17B4, HSPA4L, HSPH1, INSIG1, ISOC1, ITIH5, KIF21A, KIF7, KLF11, LAMA4, LBR, LDLR, LGALS12, LIPE, LPCAT3, LPL, MMD, MYLIP, NAMPT, NOP16, NOPCHAP1, NR1H3, ODC1, OLAH, PALMD, PCK1, PDE1B, PDE3B, PDK4, PEMT, PGD, PLAAT3, PLIN2, PLIN4, POLR1E, POR, PRICKLE2, PRKAR2B, PRXL2A, PTPRD, QTMAN, ROCK2, SCD, SLC16A9, SLC19A3, SLC1A3, SLC25A20, SLC27A3, SLC44A2, SLCO3A1, SOX5, ST3GAL1, ST3GAL4, TANC1, TLN2, TMED5, TMEM135, TRABD2A, TRHDE, TSPAN14, UNG, WFS1, XYLT1, ZEB2, ZNF354A (PMID 22017230)
- ADGRD1, ADM2, AK5, AMIGO2, ANK2, ANTXR2, ASNS, CDH4, CEBPB, CHAC1, CHST2, CLDN1, COL13A1, CXCL1, DDIT4, DDIT4L, DGKI, DNER, DOCK4, DUSP4, DUSP5, ESM1, ETV4, ETV5, FLT1, FRMD3, GDF15, HHIP, HMGA2, HS3ST3A1, HTR7, IGSF10, INHBE, INSYN2B, ITGA2, ITGA6, KDM7A, KISS1, KRT34, KRTAP2-3, LAMC2, LCP1, MAFF, MGLL, MIR34AHG, MMP1, NPAS2, NTM, PCDH7, PCED1B, PCK2, PID1, PLAUR, PLXNA2, PMAIP1, PSAT1, PTX3, RASGRF2, RGS4, SERPINE1, SESN2, SLC6A9, SLC7A11-AS1, SPIN4, SPNS3, SPRY4, SSTR1, STC2, SYNE3, TGM2, TM6SF1, TMEM154, TMEM200A, TMPRSS5, TNFRSF21, TRIB3, UBASH3B, VEPH1, VGF (PMID 36695872)
- ACTB, ARSD, ATOSB, AXL, B4GALT1, BDP1, CDC42, CLDN11, COL1A1, CRIM1, DEAF1, EIF5A, FBXO46, FGFR1, HNRNPH1, IRF3, ISYNA1, JMJD6, KLHL23, MNAT1, MNT, MRGBP, MRTO4, NUCKS1, OFD1, OTUD6B, PCBP1-AS1, PEX11B, POFUT4, POLE3, PPP1CB, PSMB4, RPL23, RPS11, S1PR1, SERTAD2, SET, SLC16A2, SLC22A5, SLC2A10, SLC4A1AP, SLC50A1, U2SURP, USP31, UTRN, YWHAE, ZFAND1, ZMAT2, ZNF639 (PMID 38685446)
- ABLIM2, ALKBH5, ARHGAP27, BRSK2, CAMK2B, EHF, NDUFAF6, OGN, OR2T12, SATB2, SLFN11, SYT12, VEGFA, WBP2 (PMID 36314267)
- APEX1, FEN1, LIG1, NTHL1, OGG1, PARP1, POLB, POLD1, XRCC1 (PMID 33120273)
- AKT1, BECN1, MAP1LC3B, MTOR, PIK3R1, RAP1A, RAP1B (PMID 38522500)
- HOXB7, HOXB9, MEOX1, NEUROG2, PAX3, PAX6 (PMID 31711903)
- AOX1, GLRX2, PRNP, PTGS2, TXNRD1 (PMID 23360888)
- ARRDC3, DNAJB1, HSPA1B, SLC7A11, VLDLR (PMID 24356939)
- CLDN6, CTNNB1, DDIT3, MARS1, MMP2 (PMID 22321834)
- DLL4, ESR1, JAG1, NOTCH1, NOTCH4 (PMID 38042133)
- HMGCR, SQLE, SREBF1, SREBF2 (PMID 23118965)
- NR4A1, NR4A2, NR4A3, ZNF461 (PMID 19822197)
- CGA, CYP11A1, CYP19A1 (PMID 29089286)
- FOXO3, NOL3, SOD2 (PMID 33029813)
- IFNL2, IFNL3 (PMID 37611859)
- IRF1, YAP1 (PMID 31351048)
- MMP9, RELA (PMID 28390675)
- MYC, PCNA (PMID 30858031)
- PRKCE, TSPO (PMID 22205965)
- AHR (PMID 33027880)
- BAX (PMID 12927354)
- BCL2 (PMID 24836450)
- CRH (PMID 26751383)
- CYP1A1 (PMID 15521013)
- CYP2B6 (PMID 39341470)
- CYP3A4 (PMID 27551952)
- HSD3B1 (PMID 31771930)
- IL33 (PMID 37545493)
- MIR16-1 (PMID 26597031)
- NLRP3 (PMID 33159713)
- NOX1 (PMID 20453712)
- PIK3CA (PMID 34380243)
- PPARA (PMID 20123618)
- PTCH1 (PMID 26710974)

Mono-(2-ethylhexyl)phthalate results in increased expression of protein:
- BAX, BBC3, DIABLO, PMAIP1 (PMID 24706461)
- CDH2, PIK3CA, VIM (PMID 34380243)
- EIF2AK3, ERN1, HSPA5 (PMID 36005737)
- FOXO3, NOL3, SOD2 (PMID 33029813)
- G6PC1, PCK2, RBP4 (PMID 31228551)
- BECN1, MAP1LC3B (PMID 38522500)
- CASP1, NLRP3 (PMID 33159713)
- CRH, PTGS2 (PMID 26751383)
- DLL4, NOTCH1 (PMID 38042133)
- IFNL2, IFNL3 (PMID 37611859)
- MMP2, MYC (PMID 22321834)
- CASP3 (PMID 19165384)
- CSRP2 (PMID 38685446)
- CYCS (PMID 24836450)
- CYP1A1 (PMID 33027880)
- ESR1 (PMID 33631300)
- HMOX1 (PMID 36696656)
- HSD3B1 (PMID 31771930)
- IRF1 (PMID 31351048)
- MKI67 (PMID 36314267)
- MMP9 (PMID 28390675)
- PCK1 (PMID 22017230)
- PCNA (PMID 30858031)
- PDX1 (PMID 38048874)
- TIMP1 (PMID 28416457)
- TP53 (PMID 28988496)

Mono-(2-ethylhexyl)phthalate affects the expression of mRNA:
- BACE1-AS, IGF2-AS, LINC01159, NCBP2AS2, OIP5-AS1, SLC44A3-AS1, SOCS2-AS1, TUG1, ZNRD2-DT (PMID 29385630)
- ACACA, FASN, MLXIPL, SCD, SREBF1 (PMID 31004931)
- ESR1, MMP2, MMP9, TIMP2 (PMID 33631300)
- AHR, CGA (PMID 28381288)
- GLI3 (PMID 26710974)
- PPARG (PMID 30810372)

Mono-(2-ethylhexyl)phthalate results in decreased expression of protein:
- PAX8, SLC5A5, TG, TPO (PMID 36005737)
- PCNA, PPARA, PPARG, SLC2A1 (PMID 38048874)
- GPX4, NFE2L2, SLC7A11 (PMID 36438553)
- BCL2, MDM2 (PMID 24706461)
- CCND1, PRH2 (PMID 31771930)
- CTNNB1 (PMID 38685446)
- GCK (PMID 31228551)
- GPX1 (PMID 36696656)
- ICAM1 (PMID 36113809)
- MMP9 (PMID 28416457)
- TJP1 (PMID 34380243)
- TSPO (PMID 22205965)

Mono-(2-ethylhexyl)phthalate results in increased activity of protein:
- CDKN1A, TP53 (PMID 21515331)
- NR1I2, PPARD (PMID 27551952)
- PPARA, PPARG (PMID 10581215)
- CASP3 (PMID 12927354)
- CASP7 (PMID 23360888)
- CASP8 (PMID 24836450)
- CASP9 (PMID 24706461)
- MMP2 (PMID 22321834)

Mono-(2-ethylhexyl)phthalate affects the expression of protein:
- DDIT3, GCK, MAFA, RELA (PMID 38048874)
- ACACA, FASN, SCD (PMID 31004931)
- TIMP2 (PMID 33631300)

Mono-(2-ethylhexyl)phthalate results in decreased phosphorylation of protein:
- FOXO1, GSK3B, IRS1, PIK3R1 (PMID 31228551)
- MAP2K1, MAP2K2, MAPK1, MAPK3 (PMID 35841924)

Mono-(2-ethylhexyl)phthalate results in increased secretion of protein:
- CXCL8, IL1B, VEGFA (PMID 20453712)
- CGA (PMID 29089286)
- LDH (PMID 33029813)
- LDHA (PMID 33159713)
- MMP2 (PMID 22321834)

Mono-(2-ethylhexyl)phthalate binds to protein:
- PPARD, PPARG, RXRA, RXRB, RXRG (PMID 23843199)
- PPARA (PMID 35019730)

Mono-(2-ethylhexyl)phthalate results in decreased secretion of protein:
- CCL4 (PMID 20453712)
- LEP (PMID 29223775)
- SHBG (PMID 24945889)
- TG (PMID 26985823)

Mono-(2-ethylhexyl)phthalate results in increased phosphorylation of protein:
- MAPK1, MAPK3 (PMID 28390675)
- CHEK2 (PMID 28988496)
- GYS1 (PMID 31228551)

Mono-(2-ethylhexyl)phthalate results in decreased activity of protein:
- CYP19A1 (PMID 19501113)
- HSD11B2 (PMID 19786001)
- INS (PMID 31228551)

Mono-(2-ethylhexyl)phthalate affects the phosphorylation of protein:
- MAPK1, MAPK3, MAPK8 (PMID 30810372)

Mono-(2-ethylhexyl)phthalate results in increased expression of protein modified form:
- EIF2AK3, ERN1 (PMID 36005737)

Mono-(2-ethylhexyl)phthalate results in increased expression of:
- FAM180A, LINC00511 (PMID 36314267)

Mono-(2-ethylhexyl)phthalate affects the localization of protein:
- NFKB2, RELB (PMID 26751383)

Mono-(2-ethylhexyl)phthalate results in increased activity of protein alternative form:
- NR1I3 (PMID 27551952)

Mono-(2-ethylhexyl)phthalate affects the activity of protein:
- PPARG (PMID 30810372)

Interactions in context:
- [Diethylhexyl Phthalate results in increased abundance of mono-(2-ethylhexyl)phthalate] which results in increased methylation of ABTB2 gene (PMID 33872906)
- [Diethylhexyl Phthalate results in increased abundance of mono-(2-ethylhexyl)phthalate] which results in increased methylation of ACAA1 gene (PMID 33872906)
- [Diethylhexyl Phthalate results in increased abundance of mono-(2-ethylhexyl)phthalate] which results in increased methylation of ACAD9 gene (PMID 33872906)
- [mono(2-ethyl-5-hydroxyhexyl) phthalate co-treated with mono-(2-ethylhexyl)phthalate co-treated with mono(2-ethyl-5-oxohexyl)phthalate co-treated with 2-ethyl-5-carboxypentyl phthalate co-treated with mono-isobutyl phthalate co-treated with mono-benzyl phthalate co-treated with monobutyl phthalate metabolite co-treated with monoethyl phthalate co-treated with monobutyl phthalate] results in increased expression of ACTB mRNA (PMID 38992643)
- [Diethylhexyl Phthalate results in increased abundance of mono-(2-ethylhexyl)phthalate] which results in increased methylation of ADAMTS9 gene (PMID 33872906)
- [Diethylhexyl Phthalate results in increased abundance of mono-(2-ethylhexyl)phthalate] which results in decreased methylation of ADGRL1 5' UTR (PMID 33872906)
- [Diethylhexyl Phthalate results in increased abundance of mono-(2-ethylhexyl)phthalate] which results in increased methylation of ADI1 gene (PMID 33872906)
- [Diethylhexyl Phthalate results in increased abundance of mono-(2-ethylhexyl)phthalate] which results in decreased methylation of ADIPOQ promoter (PMID 33872906)
- [Diethylhexyl Phthalate results in increased abundance of mono-(2-ethylhexyl)phthalate] which results in increased methylation of ADSL gene (PMID 33872906)
- [Diethylhexyl Phthalate results in increased abundance of mono-(2-ethylhexyl)phthalate] which results in decreased methylation of AFAP1L2 promoter (PMID 33872906)
- [Diethylhexyl Phthalate results in increased abundance of mono-(2-ethylhexyl)phthalate] which results in decreased methylation of AGAP2 promoter (PMID 33872906)
- [Diethylhexyl Phthalate results in increased abundance of mono-(2-ethylhexyl)phthalate] which results in decreased methylation of AGPAT1 promoter (PMID 33872906)
- [Diethylhexyl Phthalate results in increased abundance of mono-(2-ethylhexyl)phthalate] which results in decreased methylation of AGTPBP1 promoter (PMID 33872906)
- AHR protein promotes the reaction [Tetrachlorodibenzodioxin inhibits the reaction [mono-(2-ethylhexyl)phthalate results in increased expression of CYP1A1 mRNA]] (PMID 33027880)
- AHR protein promotes the reaction [Tetrachlorodibenzodioxin inhibits the reaction [mono-(2-ethylhexyl)phthalate results in increased expression of CYP1A1 protein]] (PMID 33027880)
- mono-(2-ethylhexyl)phthalate inhibits the reaction [Tetrachlorodibenzodioxin promotes the reaction [AHR protein binds to CYP1A1 promoter]] (PMID 33027880)
- mono-(2-ethylhexyl)phthalate results in increased expression of and results in increased localization of AHR protein (PMID 33027880)
- [Diethylhexyl Phthalate results in increased abundance of mono-(2-ethylhexyl)phthalate] which results in decreased methylation of AKAP8 gene (PMID 33872906)
- [bisphenol A co-treated with mono-(2-ethylhexyl)phthalate] results in increased phosphorylation of AKT1 protein (PMID 34910997)
- HDAC6 protein affects the reaction [[bisphenol A co-treated with mono-(2-ethylhexyl)phthalate] results in increased phosphorylation of AKT1 protein] (PMID 34910997)
- mono-(2-ethylhexyl)phthalate results in increased expression of and results in increased phosphorylation of AKT1 protein (PMID 38522500)
- RAP1A protein promotes the reaction [mono-(2-ethylhexyl)phthalate results in increased expression of AKT1 mRNA] (PMID 38522500)
- RAP1A protein promotes the reaction [mono-(2-ethylhexyl)phthalate results in increased expression of AKT1 protein] (PMID 38522500)
- [Diethylhexyl Phthalate results in increased abundance of mono-(2-ethylhexyl)phthalate] which results in decreased methylation of ALPK1 5' UTR (PMID 33872906)
- [Diethylhexyl Phthalate results in increased abundance of mono-(2-ethylhexyl)phthalate] which results in increased methylation of ALX4 gene (PMID 33872906)
- [Diethylhexyl Phthalate results in increased abundance of mono-(2-ethylhexyl)phthalate] which results in decreased methylation of AMDHD1 promoter (PMID 33872906)
- [Diethylhexyl Phthalate results in increased abundance of mono-(2-ethylhexyl)phthalate] which results in decreased methylation of ANAPC15 5' UTR (PMID 33872906)
- mono-(2-ethylhexyl)phthalate results in increased expression of and results in increased methylation of ANGPTL4 mRNA (PMID 36314267)
- mono-(2-ethylhexyl)phthalate inhibits the reaction [cyclopamine results in increased expression of AR] (PMID 26710974)
- [Diethylhexyl Phthalate results in increased abundance of mono-(2-ethylhexyl)phthalate] which results in increased methylation of ARHGAP24 gene (PMID 33872906)
- [Diethylhexyl Phthalate results in increased abundance of mono-(2-ethylhexyl)phthalate] which results in increased methylation of ARHGAP39 gene (PMID 33872906)
- [Diethylhexyl Phthalate results in increased abundance of mono-(2-ethylhexyl)phthalate] which results in decreased methylation of ARID5A promoter (PMID 33872906)
- [Diethylhexyl Phthalate results in increased abundance of mono-(2-ethylhexyl)phthalate] which results in increased methylation of ARMC7 gene (PMID 33872906)
- [Diethylhexyl Phthalate results in increased abundance of mono-(2-ethylhexyl)phthalate] which results in increased methylation of ARNT2 gene (PMID 33872906)
- [Diethylhexyl Phthalate results in increased abundance of mono-(2-ethylhexyl)phthalate] which results in increased methylation of ARRDC3-AS1 gene (PMID 33872906)
- [Diethylhexyl Phthalate results in increased abundance of mono-(2-ethylhexyl)phthalate] which results in decreased methylation of ASPRV1 5' UTR (PMID 33872906)
- [Diethylhexyl Phthalate results in increased abundance of mono-(2-ethylhexyl)phthalate] which results in decreased methylation of ATG16L1 promoter (PMID 33872906)
- [Diethylhexyl Phthalate results in increased abundance of mono-(2-ethylhexyl)phthalate] which results in increased methylation of ATP11A gene (PMID 33872906)
- [Diethylhexyl Phthalate results in increased abundance of mono-(2-ethylhexyl)phthalate] which results in increased methylation of ATP5G2 gene (PMID 33872906)
- [Diethylhexyl Phthalate results in increased abundance of mono-(2-ethylhexyl)phthalate] which results in decreased methylation of ATP6V1G1 promoter (PMID 33872906)
- [monoethyl phthalate co-treated with mono-(2-ethylhexyl)phthalate co-treated with monobutyl phthalate co-treated with mono-isobutyl phthalate co-treated with monoisononylphthalate co-treated with mono-benzyl phthalate] results in increased expression of BAX mRNA (PMID 35861251)
- RAP1A protein promotes the reaction [mono-(2-ethylhexyl)phthalate results in increased expression of BAX mRNA] (PMID 38522500)
- RAP1A protein promotes the reaction [mono-(2-ethylhexyl)phthalate results in increased expression of BAX protein] (PMID 38522500)
- MIR16-1 mRNA affects the reaction [mono-(2-ethylhexyl)phthalate results in decreased expression of BCL2 protein] (PMID 26597031)
- [monoethyl phthalate co-treated with mono-(2-ethylhexyl)phthalate co-treated with monobutyl phthalate co-treated with mono-isobutyl phthalate co-treated with monoisononylphthalate co-treated with mono-benzyl phthalate] results in increased expression of BCL2 mRNA (PMID 35861251)
- [Diethylhexyl Phthalate results in increased abundance of mono-(2-ethylhexyl)phthalate] which results in decreased methylation of BCL2L14 promoter (PMID 33872906)
- RAP1A protein promotes the reaction [mono-(2-ethylhexyl)phthalate results in increased expression of BECN1 mRNA] (PMID 38522500)
- RAP1A protein promotes the reaction [mono-(2-ethylhexyl)phthalate results in increased expression of BECN1 protein] (PMID 38522500)
- [Diethylhexyl Phthalate results in increased abundance of mono-(2-ethylhexyl)phthalate] which results in decreased methylation of BHLHE22 promoter (PMID 33872906)
- [Diethylhexyl Phthalate results in increased abundance of mono-(2-ethylhexyl)phthalate] which results in increased methylation of BHLHE22 gene (PMID 33872906)
- [Diethylhexyl Phthalate results in increased abundance of mono-(2-ethylhexyl)phthalate] which results in decreased methylation of BUD31 5' UTR (PMID 33872906)
- [Diethylhexyl Phthalate results in increased abundance of mono-(2-ethylhexyl)phthalate] which results in decreased methylation of C2ORF42 promoter (PMID 33872906)
- [Diethylhexyl Phthalate results in increased abundance of mono-(2-ethylhexyl)phthalate] which results in increased methylation of C6ORF118 gene (PMID 33872906)
- [Diethylhexyl Phthalate results in increased abundance of mono-(2-ethylhexyl)phthalate] which results in decreased methylation of C6ORF47 promoter (PMID 33872906)
- [Diethylhexyl Phthalate results in increased abundance of mono-(2-ethylhexyl)phthalate] which results in increased methylation of CACNA1C gene (PMID 33872906)
- [Diethylhexyl Phthalate results in increased abundance of mono-(2-ethylhexyl)phthalate] which results in increased methylation of CACNA1D gene (PMID 33872906)
- [Diethylhexyl Phthalate results in increased abundance of mono-(2-ethylhexyl)phthalate] which results in decreased methylation of CALD1 5' UTR (PMID 33872906)
- [Diethylhexyl Phthalate results in increased abundance of mono-(2-ethylhexyl)phthalate] which results in increased methylation of CAPN13 gene (PMID 33872906)
- 2-chloro-5-nitrobenzanilide inhibits the reaction [PPARG protein promotes the reaction [mono-(2-ethylhexyl)phthalate results in increased activity of CASP3 protein]] (PMID 12927354)
- bisphenol A diglycidyl ether inhibits the reaction [PPARG protein promotes the reaction [mono-(2-ethylhexyl)phthalate results in increased activity of CASP3 protein]] (PMID 12927354)
- mono-(2-ethylhexyl)phthalate results in increased expression of and results in increased cleavage of CASP3 protein (PMID 33159713)
- [monoethyl phthalate co-treated with mono-(2-ethylhexyl)phthalate co-treated with monobutyl phthalate co-treated with mono-isobutyl phthalate co-treated with monoisononylphthalate co-treated with mono-benzyl phthalate] affects the expression of CASP3 mRNA (PMID 35861251)
- PPARG protein promotes the reaction [mono-(2-ethylhexyl)phthalate results in increased activity of CASP3 protein] (PMID 12927354)
- Rosiglitazone promotes the reaction [PPARG protein promotes the reaction [mono-(2-ethylhexyl)phthalate results in increased activity of CASP3 protein]] (PMID 12927354)
- [monoethyl phthalate co-treated with mono-(2-ethylhexyl)phthalate co-treated with monobutyl phthalate co-treated with mono-isobutyl phthalate co-treated with monoisononylphthalate co-treated with mono-benzyl phthalate] results in increased expression of CASP8 mRNA (PMID 35861251)
- [monoethyl phthalate co-treated with mono-(2-ethylhexyl)phthalate co-treated with monobutyl phthalate co-treated with mono-isobutyl phthalate co-treated with monoisononylphthalate co-treated with mono-benzyl phthalate] results in increased expression of CAT mRNA (PMID 35861251)
- [mono(2-ethyl-5-hydroxyhexyl) phthalate co-treated with mono-(2-ethylhexyl)phthalate co-treated with mono(2-ethyl-5-oxohexyl)phthalate co-treated with 2-ethyl-5-carboxypentyl phthalate co-treated with mono-isobutyl phthalate co-treated with mono-benzyl phthalate co-treated with monoethyl phthalate co-treated with monobutyl phthalate] affects the expression of CCDC163 mRNA (PMID 37160244)
- [mono-(2-ethylhexyl)phthalate co-treated with Troglitazone] results in decreased secretion of CCL4 protein (PMID 20453712)
- [bisphenol A co-treated with mono-(2-ethylhexyl)phthalate co-treated with mono-benzyl phthalate co-treated with monobutyl phthalate] results in increased expression of CCR7 mRNA (PMID 30398665)
- [bisphenol A co-treated with mono-(2-ethylhexyl)phthalate co-treated with mono-benzyl phthalate co-treated with monobutyl phthalate] results in decreased expression of CD163 mRNA (PMID 30398665)
- [Diethylhexyl Phthalate results in increased abundance of mono-(2-ethylhexyl)phthalate] which results in increased methylation of CD70 gene (PMID 33872906)
- [Diethylhexyl Phthalate results in increased abundance of mono-(2-ethylhexyl)phthalate] which results in increased methylation of CDH23 gene (PMID 33872906)
- Selenomethionine inhibits the reaction [mono-(2-ethylhexyl)phthalate results in increased activity of CDKN1A protein] (PMID 21515331)
- Sodium Selenite inhibits the reaction [mono-(2-ethylhexyl)phthalate results in increased activity of CDKN1A protein] (PMID 21515331)
- [monoethyl phthalate co-treated with mono-(2-ethylhexyl)phthalate co-treated with monobutyl phthalate co-treated with mono-isobutyl phthalate co-treated with monoisononylphthalate co-treated with mono-benzyl phthalate] results in decreased expression of CDKN2A mRNA (PMID 35861251)
- [Diethylhexyl Phthalate results in increased abundance of mono-(2-ethylhexyl)phthalate] which results in increased methylation of CECR1 gene (PMID 33872906)
- [IC 261 results in decreased activity of CSNK1A1 protein] inhibits the reaction [mono-(2-ethylhexyl)phthalate results in increased phosphorylation of CELSR2 protein] (PMID 16484285)
- mono-(2-ethylhexyl)phthalate inhibits the reaction [CGA protein results in increased abundance of Estradiol] (PMID 19501113)
- mono-(2-ethylhexyl)phthalate inhibits the reaction [CGB3 protein results in increased abundance of Testosterone] (PMID 22461451)
- gingerol inhibits the reaction [mono-(2-ethylhexyl)phthalate results in increased phosphorylation of CHEK2 protein] (PMID 28988496)
- [Diethylhexyl Phthalate results in increased abundance of mono-(2-ethylhexyl)phthalate] which results in decreased methylation of CKAP5 5' UTR (PMID 33872906)
- [Diethylhexyl Phthalate results in increased abundance of mono-(2-ethylhexyl)phthalate] which results in increased methylation of CLCN7 gene (PMID 33872906)
- [Diethylhexyl Phthalate results in increased abundance of mono-(2-ethylhexyl)phthalate] which results in decreased methylation of CLIC1 promoter (PMID 33872906)
- [Diethylhexyl Phthalate results in increased abundance of mono-(2-ethylhexyl)phthalate] which results in increased methylation of CLIC5 gene (PMID 33872906)
- [Diethylhexyl Phthalate results in increased abundance of mono-(2-ethylhexyl)phthalate] which results in increased methylation of COG2 gene (PMID 33872906)
- Acetylcysteine inhibits the reaction [[mono-(2-ethylhexyl)phthalate co-treated with Carbonyl Cyanide m-Chlorophenyl Hydrazone] results in increased degradation of COX4I1 protein] (PMID 33161305)
- [mono-(2-ethylhexyl)phthalate co-treated with Carbonyl Cyanide m-Chlorophenyl Hydrazone] results in increased degradation of COX4I1 protein (PMID 33161305)
- PINK1 protein promotes the reaction [PRKN protein promotes the reaction [[mono-(2-ethylhexyl)phthalate co-treated with Carbonyl Cyanide m-Chlorophenyl Hydrazone] results in increased degradation of COX4I1 protein]] (PMID 33161305)
- PRKN protein promotes the reaction [[mono-(2-ethylhexyl)phthalate co-treated with Carbonyl Cyanide m-Chlorophenyl Hydrazone] results in increased degradation of COX4I1 protein] (PMID 33161305)
- MAP4K4 protein affects the reaction [mono-(2-ethylhexyl)phthalate results in increased expression of CRH mRNA] (PMID 26751383)
- mono-(2-ethylhexyl)phthalate promotes the reaction [NFKB2 protein binds to CRH promoter] (PMID 26751383)
- mono-(2-ethylhexyl)phthalate promotes the reaction [RELB protein binds to CRH promoter] (PMID 26751383)
- [Diethylhexyl Phthalate results in increased abundance of mono-(2-ethylhexyl)phthalate] which results in increased methylation of CSNK1G3 gene (PMID 33872906)
- [Diethylhexyl Phthalate results in increased abundance of mono-(2-ethylhexyl)phthalate] which results in increased methylation of CTBP1 gene (PMID 33872906)
- [bisphenol A co-treated with mono-(2-ethylhexyl)phthalate co-treated with mono-benzyl phthalate co-treated with monobutyl phthalate] results in increased expression of CXCL10 mRNA (PMID 30398665)
- [mono-(2-ethylhexyl)phthalate co-treated with Troglitazone] results in increased secretion of CXCL8 protein (PMID 20453712)
- mono-(2-ethylhexyl)phthalate inhibits the reaction [Colforsin results in increased expression of CYP19A1 mRNA] (PMID 19822197)
- Tetrachlorodibenzodioxin inhibits the reaction [mono-(2-ethylhexyl)phthalate results in increased expression of CYP1A1 mRNA] (PMID 33027880)
- Tetrachlorodibenzodioxin inhibits the reaction [mono-(2-ethylhexyl)phthalate results in increased expression of CYP1A1 protein] (PMID 33027880)
- CYP2C19 protein results in increased metabolism of mono-(2-ethylhexyl)phthalate (PMID 22186153)
- [CYP2C19 protein results in increased metabolism of mono-(2-ethylhexyl)phthalate] which results in increased chemical synthesis of mono(2-ethyl-5-hydroxyhexyl) phthalate (PMID 22186153)
- [CYP2C19 protein results in increased metabolism of mono-(2-ethylhexyl)phthalate] which results in increased chemical synthesis of mono(2-ethyl-5-oxohexyl)phthalate (PMID 22186153)
- CYP2C9 protein polymorphism results in increased metabolism of mono-(2-ethylhexyl)phthalate (PMID 23545481)
- [CYP2C9 protein polymorphism results in increased metabolism of mono-(2-ethylhexyl)phthalate] which results in increased chemical synthesis of 2-ethyl-5-carboxypentyl phthalate (PMID 23545481)
- [CYP2C9 protein polymorphism results in increased metabolism of mono-(2-ethylhexyl)phthalate] which results in increased chemical synthesis of mono(2-ethyl-5-hydroxyhexyl) phthalate (PMID 23545481)
- [CYP2C9 protein polymorphism results in increased metabolism of mono-(2-ethylhexyl)phthalate] which results in increased chemical synthesis of mono(2-ethyl-5-oxohexyl)phthalate (PMID 23545481)
- [CYP2C9 protein polymorphism results in increased metabolism of mono-(2-ethylhexyl)phthalate] which results in increased chemical synthesis of phthalic acid (PMID 23545481)
- CYP2C9 protein results in increased metabolism of mono-(2-ethylhexyl)phthalate (PMID 22186153)
- [CYP2C9 protein results in increased metabolism of mono-(2-ethylhexyl)phthalate] which results in increased chemical synthesis of mono(2-ethyl-5-hydroxyhexyl) phthalate (PMID 22186153)
- [CYP2C9 protein results in increased metabolism of mono-(2-ethylhexyl)phthalate] which results in increased chemical synthesis of mono(2-ethyl-5-oxohexyl)phthalate (PMID 22186153)
- CYP3A4 protein results in increased metabolism of mono-(2-ethylhexyl)phthalate (PMID 22186153, 23545481)
- [CYP3A4 protein results in increased metabolism of mono-(2-ethylhexyl)phthalate] which results in increased chemical synthesis of mono(2-ethyl-5-hydroxyhexyl) phthalate (PMID 23545481)
- [CYP3A4 protein results in increased metabolism of mono-(2-ethylhexyl)phthalate] which results in increased chemical synthesis of mono(2-ethyl-5-oxohexyl)phthalate (PMID 23545481)
- [CYP3A4 protein results in increased metabolism of mono-(2-ethylhexyl)phthalate] which results in increased chemical synthesis of phthalic acid (PMID 22186153, 23545481)
